Regulon: XylR regulon
Species: Sinorhizobium meliloti 1021
Database: RegPrecise 3
Biological process: Xylose utilization
Effector: Xylose
Regulator family: LacI
Regulator locus tag: SMc03165
Regulog: XylR - Rhizobiales
Regulator type: Transcription factor
Regulation mode: repressor
Size: 3 genes in 1 operons
Method: comparative genomics reconstruction; positions are relative to the first gene's start codon

Regulated operons:
Operon xylR-xylB-xylA
  Site: TCTGATTTACGTACATCAAA at -52 (score 6.3)
  xylR (SMc03165): Transcriptional regulator for xylose utilization, LacI family
  xylB (SMc03164): Xylulose kinase (EC 2.7.1.17)
  xylA (SMc03163): Xylose isomerase (EC 5.3.1.5)
